Relations of Homo sapiens BRINP2 in Comparative Toxicogenomics Database, through Pathway Commons
Gene-to-gene relations here were derived automatically, often by joining two papers through a shared chemical. They need not mean that one gene acts on the other.

BRINP2 is affected by 17beta-estradiol [PMID 19619570, 21185374, 32622090]; 2,3,7,8-tetrachlorodibenzodioxine [PMID 19619570]; 2-palmitoylglycerol [PMID 37199045]; Aflatoxin B2 alpha [PMID 30157460]; Arsenic [PMID 25304211]; CGP 52608 [PMID 28238834]; N(alpha)-methyl-L-tryptophan [PMID 31054353]; N,N-diethyl-m-toluamide [PMID 27091632]; acrylamide [PMID 32763439]; aflatoxin B1 [PMID 27153756, 30157460]; atrazine [PMID 22378314]; benzo[a]pyrene [PMID 27901495]; benzo[e]pyrene [PMID 30157460]; bis(2-ethylhexyl) phthalate [PMID 31163220]; bisphenol A [PMID 31601247]; fipronil [PMID 27091632]; methapyrilene [PMID 30157460]; raloxifene hydrochloride [PMID 21185374]; rotenone [PMID 29955902]; triclosan [PMID 30510588].
BRINP2 is in a complex with RORA.